Peptidoglycan biosynthesis in Bacillus cereus (strain 03BB102)

Class: Cell wall biogenesis

Member: Phospho-N-acetylmuramoyl-pentapeptide-transferase, gene mraY (BCA_4017), UniProt C1EPS7, EC 2.7.8.13
  UDP-N-acetyl-alpha-D-muramoyl-L-alanyl-gamma-D-glutamyl-meso-2,6-diaminopimeloyl-D-alanyl-D-alanine + di-trans,octa-cis-undecaprenyl phosphate = di-trans,octa-cis-undecaprenyl diphospho-N-acetyl-alpha-D-muramoyl-L-alanyl-D-glutamyl-meso-2,6-diaminopimeloyl-D-alanyl-D-alanine + UMP [RHEA:28386]
  Cofactors: Mg(2+)
  Location: Cell membrane; Multi-pass membrane protein
  Function: Catalyzes the initial step of the lipid cycle reactions in the biosynthesis of the cell wall peptidoglycan: transfers peptidoglycan precursor phospho-MurNAc-pentapeptide from UDP-MurNAc-pentapeptide onto the lipid carrier undecaprenyl phosphate, yielding undecaprenyl-pyrophosphoryl-MurNAc-pentapeptide, known as lipid I.
  Evidence for the pathway: by sequence model
Member: UDP-N-acetylmuramate--L-alanine ligase, gene murC (BCA_4810), UniProt C1EV43, EC 6.3.2.8
  UDP-N-acetyl-alpha-D-muramate + L-alanine + ATP = UDP-N-acetyl-alpha-D-muramoyl-L-alanine + ADP + phosphate + H(+) [RHEA:23372]
  Location: Cytoplasm
  Evidence for the pathway: by sequence model
Member: UDP-N-acetylmuramoylalanine--D-glutamate ligase, gene murD (BCA_4016), UniProt C1EPS6, EC 6.3.2.9
  UDP-N-acetyl-alpha-D-muramoyl-L-alanine + D-glutamate + ATP = UDP-N-acetyl-alpha-D-muramoyl-L-alanyl-D-glutamate + ADP + phosphate + H(+) [RHEA:16429]
  Location: Cytoplasm
  Evidence for the pathway: by sequence model
Member: Glutamate racemase, gene murI (BCA_4598), UniProt C1ETT1, EC 5.1.1.3
  L-glutamate = D-glutamate [RHEA:12813]
  Evidence for the pathway: by sequence model
